Transport systems of one family in the Transporter Classification Database (Putative transport proteins).

Unchracterized protein of 159 aas and 5 TMSs.
Example: UP of Candidatus Saccharibacteria bacterium
Protein: OGL24150.1 - hypothetical protein A2791_04620 - Candidatus Saccharibacteria bacterium RIFCSPHIGHO2_01_FULL_46_30 - 5 TMS

Uncharacterized protein of 162 aas and 5 TMSs
Example: UP of Patescibacteria group bacterium (groundwater metagenome)
Protein: TAL14146.1 - hypothetical protein EPN95_04030 - Patescibacteria group bacterium - 5 TMS

Uncharacterized protein of 163 aas and 5 TMSs.
Example: UP of Candidatus Saccharibacteria bacterium oral taxon 488
Protein: WP_171271436.1 - hypothetical protein - Candidatus Saccharibacteria bacterium oral taxon 488 - 5 TMS

Together, these records describe The Uncharacterized Bacterial Protein-10 (UBP10) Family (TC 9.B.262).